Reaction: ATP + L-N2-(2-Carboxyethyl)arginine <-> Diphosphate + AMP + Deoxyguanidinoproclavaminic acid (SABIO-RK)
Pathways: Biosynthesis of secondary metabolites; Clavulanic acid biosynthesis; Metabolic pathways
KEGG Reaction: R05467